Recent Advances in Understanding Nrf2 Agonism and Its Potential Clinical Application to Metabolic and Inflammatory Diseases
Recent Advances in Understanding Nrf2 Agonism and Its Potential Clinical Application to Metabolic and Inflammatory Diseases. Min-Ji Kim, et al. Int J Mol Sci. 2022 Mar;23(5):2846. PMC8910922, F1

The Nrf2–Keap1 UPS system is the major pathway of Nrf2 regulation. Nrf2 activity is regulated by various mechanisms such as ubiquitination, post-translational modifications, and autoregulation. In the Keap1–Nrf2 UPS system, the Keap1 homodimer binds to the ETGE and DLG motifs of the Neh2 domain of Nrf2. Under basal conditions, Keap1 binds to Nrf2, is subsequently ubiquitinated by the Keap1–Cul3 complex, and is then degraded by the 26S proteasome. Under oxidative stress conditions, oxidation of the cysteine residues of Keap1 causes conformational changes in Keap1 and prevents Nrf2 ubiquitination, thereby allowing entry of newly synthesized Nrf2 to the nucleus. Majority of the Nrf2 agonists, which are electrophilic, covalently bind to Keap1-C151 cysteine residues, thereby cause conformational changes of Keap1 and prevent Nrf2 ubiquitination. P62, a ubiquitin-binding protein, competes with Nrf2 for binding to Keap1. Accumulation of P62 disrupts the DLG-Keap1 interaction and releases Nrf2. In addition, phosphorylation of Nrf2 dissociates from Keap1 and translocates to the nucleus. Through heterodimerization with sMAF proteins, Nrf2 binds to cis-acting consensus DNA sequences (referred to as AREs). The Nrf2–sMAF complex activates transcription of cytoprotective genes. Nrf2 activates expression of its own gene (a process called autoregulation), leading to increased production of Nrf2 protein. Abbreviations: AMPK, AMP-activated protein kinase; ARE, antioxidant responsive element; β-TrCP, beta-transducin repeats-containing protein; Cul3, cullin3; CDK5, cyclin dependent kinase 5; GSK3, glycogen synthase kinase-3; Keap1, Kelch-like ECH-associated protein 1; BTB, Broad complex, Tramtrack and Bric-à-Brac; IVR, Intervening linker region; Neh, Nrf2-erythroid cell-derived protein with CNC homology; Nrf2, nuclear factor-erythroid-derived 2-related factor 2; PERK, PKR-like ER kinase; PKC, protein kinase C; UPS, ubiquitin proteasome degradation system; sMAF, small musculoaponeurotic fibrosarcoma.

Text mining of the figure suggests these Homo sapiens genes: KEAP1, CUL3, CYS1, TG, CDK5
